Regulator: MOV10
Type: protein
Organism: Homo sapiens
Identifier: Q9HCE1
Protein name: RNA helicase MOV-10

Targets:
1. MOV10 up-regulates the activity of IKBKE by binding. PMID 27016603
2. MOV10 up-regulates the activity of UPF1 by binding. PMID 27016603